Intracellular cholesterol transport enabled by nus1 Drer
GO-CAM causal activity model. Organism: Danio rerio.
Gene products: nus1

Activities:
1. activity of nus1 [mutant phenotype: PMID 33731878]
   is causally upstream of or within swimming behavior [mutant phenotype: PMID 33731878]
2. activity of nus1 [mutant phenotype: PMID 33731878]
   is causally upstream of or within intracellular cholesterol transport [mutant phenotype: PMID 33731878]